Transcription factor: ELF2 (E74 like ETS transcription factor 2)
Species: Homo sapiens
Database: OmniPath curated transcription factor targets

Targets, with the resources that list them (2):
- TEK (TEK receptor tyrosine kinase): CollecTRI, DoRothEA, ExTRI, TRRUST; PMID 10347092, 10347098, 11157678, 11967990
- VCP (valosin containing protein): CollecTRI, DoRothEA, DoRothEA-A, ExTRI, GEREDB, HTRI, HTRIdb, SIGNOR, TRRUST; PMID 17368566, 18544453
